DDX3X and apoptosis
DDX3X: structure, physiologic functions and cancer. Jie Mo, et al. Mol Cancer. 2021;20:38. PMC7903766, F4

DDX3X and apoptosis. In the extrinsic apoptosis pathway, DDX3X binds with GSK3 and cIAP-1, forming an anti-apoptotic complex to cap major death receptors. After death ligands bind to their receptors, the anti-apoptotic complex is destroyed by inactivation of GSK3β and cleavage of DDX3X and cIAP-1 by caspases. Cleavage occurred in the N-terminus of DDX3X, and the truncated protein can still bind GSK3-β. In the intrinsic apoptosis pathway, DDX3X binds wild-type P53 and mutant P53 in tumours. When encountering DNA damage, DDX3X binds wild-type P53 and stabilizes its protein level, promoting P53/P21 axis-mediated apoptosis. However, DDX3X and mutant P53 are separated after DNA damage occurs, which impedes Caspase activation in P53-mutant tumours. This disassociation may contribute to the translocation of DDX3X to death receptors. However, in HeLa cells, phosphorylated DDX3X reverses sanguinarine (SA)-induced intrinsic apoptosis by strongly repressing P21 expression
